Mechanisms of radiation-induced normal tissue toxicity and implications for future clinical trials
Mechanisms of radiation-induced normal tissue toxicity and implications for future clinical trials. Jae Ho Kim, et al. Radiat Oncol J. 2014 Sep;32(3):103-115. PMC4194292, F2

Excessive reactive oxygen species (ROS) derive from multiple sources within the cell and in response to external stimuli (1, cellular membrane ROS predominantly through NADPH oxidase; 2, mitochondrial ROS and reactive nitrogen species through cytochrome C pathway; 3, X-rays passing through the cell interact with water and other cellular molecules to produce ROS). Hydrogen peroxide (H2O2) is particularly damaging to cells (green circle) and is produced by all three mechanisms.
